Pathway figure: A Genomic Approach to Identify Regulatory Nodes in the Transcriptional Network of Systemic Acquired Resistance in Plants
Paper: A Genomic Approach to Identify Regulatory Nodes in the Transcriptional Network of Systemic Acquired Resistance in Plants. Dong Wang, et al. PLoS Pathog. 2006 Nov;2(11):e123. PMC1635530, Figure 1
Possible Homo sapiens genes, matched automatically to the figure's text: HSP90B1, NPR1, HSP90AB1, TF, TRAP1

Caption: (A) A schematic representation of the strategy to identify NPR1 direct targets. SA treatment activates components of the SAR pathway upstream or independent of NPR1. Subsequent application of dexamethasone (DEX) triggers nuclear translocation of the NPR1-GR fusion protein to activate existing TGA transcription factors. Direct target genes of NPR1 are transcribed but not translated in the presence of the inhibitor cycloheximide (CHX) to prevent transcription of indirect target genes. ER, endoplasmic reticulum–resident proteins; TF, transcription factors; PR, pathogenesis-related proteins.(B) Mode of action for the NPR1-target WRKY factors. In WT, SA accumulation triggers nuclear localization of NPR1, which directly induces several WRKY genes. When SA levels are low, WRKY58 functions to prevent (blocked arrow) spurious activation of SAR (dotted lines). When SA levels are high, signaling through positive WRKY factors overcomes the negative effect of WRKY58 to activate (arrow) downstream gene transcription (solid lines). In addition, WRKY70 and WRKY54 prevent excessive SA accumulation (blocked arrow).
